KCNQ2 (Homo sapiens): relations recorded in PhosphoSitePlus

KCNQ2 has its phosphorylation controlled by CAMK2A [PMID 27621207]; CDK5 [PMID 27621207]; MAPK14 [PMID 27621207]; PRKACA [PMID 27621207]; PRKCA [PMID 16319223, 34878647].